A KEGG ortholog group

## Functional classification
- KEGG Orthology (KO) > Brite Hierarchies > Protein families: signaling and cellular processes > Transporters
- Transporters > Major facilitator superfamily (MFS) > Nitrate/nitrite transporters > Proton-dependent oligopeptide transporter (POT/PTR) family

Name of this ortholog: MFS transporter, POT/PTR family, low-affinity nitrate transporter
KEGG ortholog K26554
Symbol: NPF7, NRT1

## Genes in model organisms
- Arabidopsis thaliana (thale cress): NRT1.5, NRT1.8, AT5G19640
- Oryza sativa japonica (Japanese rice): 136357065, 4330525

## Cross-references
- GO: 0015112
- TC: 2.A.17.3.19

## References
- Li JY et al. The Arabidopsis nitrate transporter NRT1.8 functions in nitrate removal from the xylem sap and mediates cadmium tolerance. Plant Cell 22:1633-46 (2010) doi:10.1105/tpc.110.075242
- Lin SH et al. Mutation of the Arabidopsis NRT1.5 nitrate transporter causes defective root-to-shoot nitrate transport. Plant Cell 20:2514-28 (2008) doi:10.1105/tpc.108.060244
